Parkinson’s disease: From human genetics to clinical trials
Parkinson’s disease: From human genetics to clinical trials. Marcel P. van der Brug, et al. Sci Transl Med. 2015 Sep 16;7(305):205ps20-205ps20. PMC5995146, F2

(A) Shown is the involvement of Parkin, Pink1, and FBXO7 in the regulation of mitophagy. Damaged mitochondria (red) are identified and tagged for degradation through the process of mitophagy, which is disrupted in individuals carrying mutations in these proteins. In the absence of functional mitophagy, cellular damage and eventual cell death results from the accumulation of dysfunctional mitochondria. (B) Potential involvement of Mendelian loci and genetic risk factors for PD in the autophagy/lysosomal pathway. Mutations and genetic risk variants in genes such as those encoding LRRK2, VPS35, GBA, RAB7L1, and GAK may result in disruption of protein degradation pathways and accumulation of misfolded or aggregated proteins, leading to cytotoxicity and neuronal cell death.

Possible Homo sapiens genes, matched automatically to the figure's text: LRRK2, VPS35, SNCA, FBXO7, GAK, PINK1
